A KEGG ortholog group

Reactions catalysed:
  cis-4-Hydroxy-D-proline + Acceptor <=> 1-Pyrroline-4-hydroxy-2-carboxylate + Reduced acceptor (R11428)

Pathways:
  D-Amino acid metabolism (map00470)
  Metabolic pathways (map01100)

Modules:
  Hydroxyproline degradation, trans-4-hydroxy-L-proline => 2-oxoglutarate (M00948)

The ortholog described above: D-hydroxyproline dehydrogenase subunit gamma
KEGG ortholog K22550
Symbol: lhpD

References:
  Watanabe S et al. Functional characterization of aconitase X as a cis-3-hydroxy-L-proline dehydratase. Sci Rep 6:38720 (2016) PMID:27929065
